Reaction class: C5x-C8x:O5x-*:C5x+N1y-C8y+N4y; C5x-C8y:*-*:C5x+C8y+O5x-C8x+C8y+O1a
KEGG reaction class RC01011 (atom-type changes at the reaction centre, the different atoms and the matched atoms)

Substrate-product pairs
N-Acetylisatin / N-Acetylindoxyl

Reactions
N-Acetylisatin <=> N-Acetylindoxyl + Oxygen (R03873)

Pathways
Tryptophan metabolism (rn00380)
